Organism: Homo sapiens

Steps in order:

(1) Cleavage
Inputs: proNotch1 {cleavage site at 1651-1654}
Outputs: Notch1 {form 1}
Takes place in: Golgi trans face
Catalysed by: Furin
Where:
  proNotch1: any of NOTCH1
  Notch1 {form 1} = complex of NECD, NTM
  NECD: any of NOTCH1
  NTM: any of NOTCH1
  Furin: any of FURIN
PMID: 9653148, 15108805, 14973298, 12651094, 10221902, 9244302, 15288257
Next: step 2

(2) Translocation
Inputs: Notch1 {form 1} [Golgi trans face]
Outputs: Notch1 {form 1} [plasma membrane (integral to plasma membrane)]
PMID: 10221902, 14986688, 15288257

Genes (2): FURIN, NOTCH1

Name of the pathway: Notch secretory pathway (Mammal) ( Notch signaling pathway Diagram )
INOH (Pathway Commons 12) MI0030049

PMID: 15288257